Lipoprotein biosynthesis (signal peptide cleavage) in Rickettsia prowazekii (strain Madrid E)

Class: Protein modification

Member: Lipoprotein signal peptidase, gene lspA (RP408), UniProt Q9ZDC4, EC 3.4.23.36
  Release of signal peptides from bacterial membrane prolipoproteins. Hydrolyzes -Xaa-Yaa-Zaa-|-(S,diacylglyceryl)Cys-, in which Xaa is hydrophobic (preferably Leu), and Yaa (Ala or Ser) and Zaa (Gly or Ala) have small, neutral side chains.
  Location: Cell inner membrane; Multi-pass membrane protein
  Evidence for the pathway: by sequence model
